RHEA:40835: 1,2-di-(9Z-octadecenoyl)-sn-glycero-3-phosphocholine + 2 H2O = sn-glycerol 3-phosphocholine + 2 (9Z)-octadecenoate + 2 H(+)

Left side:
- 1,2-di-(9Z-octadecenoyl)-sn-glycero-3-phosphocholine [1,2-dioleoyl-sn-glycero-3-phosphocholine]: CHEBI:74669; formula C44H84NO8P, charge 0; SMILES CCCCCCCC/C=C\CCCCCCCC(=O)OC[C@H](COP(=O)([O-])OCC[N+](C)(C)C)OC(=O)CCCCCCC/C=C\CCCCCCCC
- 2 x H2O [water]: CHEBI:15377; formula H2O, charge 0; SMILES O
Right side:
- sn-glycerol 3-phosphocholine [choline alfoscerate]: CHEBI:16870; formula C8H20NO6P, charge 0; SMILES C[N+](C)(C)CCOP(=O)([O-])OC[C@H](O)CO
- 2 x (9Z)-octadecenoate [oleate]: CHEBI:30823; formula C18H33O2, charge -1; SMILES CCCCCCCC/C=C\CCCCCCCC(=O)[O-]
- 2 x H(+) [hydron]: CHEBI:15378; formula H, charge 1; SMILES [H+]
Reaction SMILES (left to right): CCCCCCCC/C=C\CCCCCCCC(=O)OC[C@H](COP(=O)([O-])OCC[N+](C)(C)C)OC(=O)CCCCCCC/C=C\CCCCCCCC.[H]O[H].[H]O[H]>>C[N+](C)(C)CCOP(=O)([O-])OC[C@H](O)CO.CCCCCCCC/C=C\CCCCCCCC(=O)[O-].CCCCCCCC/C=C\CCCCCCCC(=O)[O-].[H+].[H+]
Status: approved, chemically balanced.
Specific form of: a 1,2-diacyl-sn-glycero-3-phosphocholine + 2 H2O = sn-glycerol 3-phosphocholine + 2 a carboxylate + 2 H(+) (RHEA:32907)

Literature: PMID:38447580, PMID:11927584
